A compound

[Properties]
* Formula: C15H24
* Exact mass: 204.1878
* Mol weight: 204.3511

[Reactions]
* trans,trans-Farnesyl diphosphate <=> this compound + Diphosphate (R11826, EC 4.2.3.161)

The compound described above: (3S)-(+)-Asterisca-2(9),6-diene
KEGG compound C21677
Also called: (4S,7Z)-2,2,4,7-Tetramethyl-2,3,4,5,6,9-hexahydro-1H-cyclopenta[8]annulene

[Cross-references]
* PubChem: 350078254
